BTG2 (BTG anti-proliferation factor 2)
Homo sapiens, TRRUST v2

Content: regulatory links found by sentence-based text mining and checked by hand

Activated targets (1):
- SPHK1 (sphingosine kinase 1): PMID 16516161

Repressed targets (3):
- CCND1 (cyclin D1): PMID 15870875, 16849553
- HRAS (HRas proto-oncogene, GTPase): PMID 20197462
- KLK3 (kallikrein related peptidase 3): PMID 21172304
